Il17a: innate immunity interactions
Curated in InnateDB. Organism: Mus musculus.

- Batf physically associates with Il17a gene (physical association; Il17a DNA). chromatin immunoprecipitation array, T cell, spleen, PMID 22983707
- Ep300 physically associates with Il17a promoter (physical association; Il17a DNA). chromatin immunoprecipitation assay, T-helper 17 cell, spleen, PMID 24486067
- Etv5 physically associates with Il17a promoter (physical association; Il17a DNA). chromatin immunoprecipitation assay, T-helper 17 cell, spleen, PMID 24486067
- Irf4 physically associates with Il17a gene (physical association; Il17a DNA). chromatin immunoprecipitation array, T cell, spleen, PMID 22983707
- Stat1 physically associates with Il17a promoter (physical association; Il17a DNA). chromatin immunoprecipitation assay, T cell, spleen, PMID 24408967